Pathway: NAD(+) biosynthesis
Organism: Cellvibrio japonicus (strain Ueda107) (Pseudomonas fluorescens subsp. cellulosa)

Class: Cofactor biosynthesis

Sub-pathway: deamido-NAD(+) from nicotinate D-ribonucleotide
Step 1 of 1: Probable nicotinate-nucleotide adenylyltransferase, gene nadD (CJA_0786), UniProt B3PKM9, EC 2.7.7.18
  nicotinate beta-D-ribonucleotide + ATP + H(+) = deamido-NAD(+) + diphosphate [RHEA:22860]
  Function: Catalyzes the reversible adenylation of nicotinate mononucleotide (NaMN) to nicotinic acid adenine dinucleotide (NaAD).
  Evidence for the pathway: by sequence model
